A compound

Properties:
* Formula: C20H24N2O
* Exact mass: 308.1889
* Mol weight: 308.42

This compound is Tetraphyllicine.
KEGG compound C12075
Also called: NSC72114

Cross-references:
* CAS: 509-38-6
* PubChem: 14226
* ChEBI: 29691
* KNApSAcK: C00024284 C00026059
* J-GLOBAL: J696.387K
